The sphingolipid network: metabolic interconnection between bioactive sphingolipids
Sphingolipids as Emerging Mediators in Retina Degeneration. M. Victoria Simón, et al. Front Cell Neurosci. 2019;13:246. PMC6581011, F2

The sphingolipid network: metabolic interconnection between bioactive sphingolipids. Ceramide, the central hub of sphingolipid metabolism, is synthesized by the de novo pathway (light blue), from serine and palmitoyl CoA, by the sphingomyelinase pathway, i.e., through hydrolysis of sphingomyelin mediated by sphingomyelinases (SMase) (orange) or by the salvage pathway (green). Ceramide can then be phosphorylated to generate Ceramide-1-phosphate and/or deacylated to form sphingosine, which is then phosphorylated to generate sphingosine-1-phosphate (S1P). The catabolism of S1P mediated by S1P lyase provides the only exit route from the sphingolipid network. CDase, ceramidase; CERK, ceramide kinase; GCase, glucosylceramidase; SMase, sphingomyelinase; SM synthase, sphingomyelin synthase; SphK, sphingosine kinase; SPPase, sphingosine phosphate phosphatase. The inhibitors mentioned in this Review are indicated in red.
